Pathway figure: From cerebral ischemia towards myocardial, renal, and hepatic ischemia: Exosomal miRNAs as a general concept of intercellular communication in ischemia-reperfusion injury
Paper: From cerebral ischemia towards myocardial, renal, and hepatic ischemia: Exosomal miRNAs as a general concept of intercellular communication in ischemia-reperfusion injury. Wenqiang Xin, et al. Mol Ther Nucleic Acids. 2022 Sep 13;29:900-922. PMC9464648, F2
Text mining of the figure suggests these Homo sapiens genes: DROSHA, DGCR8, AGO2, HNRNPA2B1
Text mining of the figure suggests these Mus musculus genes: Drosha, Dgcr8, Ago2, Hnrnpa2b1

Caption: The brief sorting mechanism of exosomal miRNA and uptake by recipient cellsThe biogenesis of miRNA involves transcription of a pri-miRNA, formation of pre-miRNA, translocation to the cytoplasm, and maturation of the miRNA. miRNAs containing different RNA motifs can be loaded into multivesicular bodies (MVBs) via different RNA-binding proteins. MVBs can either follow a degradation pathway fusing with lysosomes or release the intraluminal vesicles as exosomes to the extracellular space. Recipient cells can uptake exosomal miRNAs by three pathways: direct fusion, endocytosis, and receptor signaling.
